MNXR148599: D-threo-2,4-diaminopentanoate:NAD+ oxidoreductase (deaminating)

Reaction: NADH + H(+) + NH4(+) + (2R)-2-amino-4-oxopentanoate = (2R,4S)-2,4-diaminopentanoate + NAD(+) + H2O
Mass and charge balanced.
Compounds:
- NADH (MNXM10; chebi:57945), C21H27N7O14P2, charge -2, SMILES NC(=O)C1=CN([C@@H]2O[C@H](COP(=O)([O-])OP(=O)([O-])OC[C@H]3O[C@@H](N4C=NC5=C4N=CN=C5N)[C@H](O)[C@@H]3O)[C@@H](O)[C@H]2O)C=CC1
- H(+) (MNXM1; mnx:PROTON), H, charge 1, SMILES [H+]
- NH4(+) (MNXM729302; chebi:28938), H4N, charge 1, SMILES [H][N+]([H])([H])[H]
- (2R)-2-amino-4-oxopentanoate (MNXM730385; chebi:134102), C5H9NO3, charge 0, SMILES CC(=O)C[C@@H]([NH3+])C(=O)[O-]
- (2R,4S)-2,4-diaminopentanoate (MNXM728445; chebi:58697), C5H13N2O2, charge 1, SMILES C[C@H]([NH3+])C[C@@H]([NH3+])C(=O)[O-]
- NAD(+) (MNXM8; chebi:57540), C21H26N7O14P2, charge -1, SMILES NC(=O)C1=CC=C[N+]([C@@H]2O[C@H](COP(=O)([O-])OP(=O)([O-])OC[C@H]3O[C@@H](N4C=NC5=C4N=CN=C5N)[C@H](O)[C@@H]3O)[C@@H](O)[C@H]2O)=C1
- H2O (WATER; mnx:WATER), H2O, charge 0, SMILES [H]O[H]
EC numbers: 1.4.1.12 (2,4-diaminopentanoate dehydrogenase); 1.4.1.26 (2,4-diaminopentanoate dehydrogenase (NAD(+)))

The same reaction in each source database:
- KEGG R04200 (D-threo-2,4-diaminopentanoate:NAD+ oxidoreductase (deaminating)): (2R,4S)-2,4-Diaminopentanoate + H2O + NAD+ <=> 2-Amino-4-oxopentanoic acid + Ammonia + NADH + H+
- MetaCyc RXN-18499: (2R,4S)-2, 4-diaminopentanoate + H2O + NAD+ => (2R)-2-amino-4-oxopentanoate + ammonia + NADH + 2 H+
- Rhea 24196: (2R,4S)-2,4-diaminopentanoate + NAD(+) + H2O = (2R)-2-amino-4-oxopentanoate + NH4(+) + NADH + H(+)
- ModelSEED rxn02930 (D-threo-2,4-diaminopentanoate:NAD+ oxidoreductase (deaminating); R04200): H2O + NAD + 2,4-Diaminopentanoate = NADH + NH3 + H+ + 2-Amino-4-oxopentanoate
- ModelSEED rxn35675 (2,4-diaminopentanoic acid C4 dehydrogenase; 2,4-diaminopentanoate dehydrogenase; 2,4-diaminopentanoate:NAD(P)+ oxidoreductase (deaminating); 24-DIAMINOPENTANOATE-DEHYDROGENASE-RXN.c.metaexp.NAD_NADH): H2O + NAD + 2,4-Diaminopentanoate = NADH + NH3 + H+ + 2-amino-4-ketopentanoate
